Hedgehog signaling events mediated by Gli proteins
Source: NCI Pathway Interaction Database, through Pathway Commons. Organism: Homo sapiens.
Pathway Commons derived these pairs by rule from the database's reactions. Any PMIDs belong to those reactions, and may not test the pair.

Binary relations derived from the pathway's reactions:
- GTP affects GLI1 [PMID 11960000, 14611647, 16254602, 16885213].
- cholesterol affects GLI2 [PMID 11449277, 14603322, 15930098, 16254602, 16364285, 16424016 and 3 more]; MAP2K1 [PMID 1330321, 7731720, 7992057, 8248196, 8503013, 9032297 and 10 more]; PRKCD [PMID 16424016]; SHH.
- ARRB2 changes the state of GLI1 [PMID 10806483, 11960000, 14611647, 16254602, 16885213, 16908539]; GLI2 [PMID 10806483, 11449277, 14603322, 15930098, 16254602, 16364285 and 4 more]; GLI3 [PMID 16908539]; SUFU [PMID 10806483, 16908539].
- BTRC changes the state of GLI2 [PMID 16611981, 19081070].
- Each of GLI3, GNAI1, GNAI2, GNAI3, GNAO1, GNAZ changes the state of GLI1 [PMID 11960000, 14611647, 16254602, 16885213].
- GSK3B changes the state of GLI3 [PMID 16371461, 16705181, 17102630, 17303409, 19081070, 19147008].
- Each of HDAC1, HDAC2, RBBP4, RBBP7, SAP18, SAP30, SIN3A, SIN3B, SUFU changes the state of GLI1 [PMID 11960000, 14611647, 16254602, 16885213]; GLI3 [PMID 11449277, 11960000, 15930098, 16061793, 16254602, 16364285].
- Each of IFT172, IFT88, KIF3A changes the state of GLI2 [PMID 11449277, 14603322, 15930098, 16061793, 16229832, 16254602 and 32 more]; GLI3 [PMID 11449277, 11960000, 14603322, 15930098, 16061793, 16229832 and 29 more].
- Each of MAP2K1, PRKCD changes the state of GLI2 [PMID 11449277, 14603322, 15930098, 16254602, 16364285, 16424016 and 3 more].
- RAB23 changes the state of GLI2 [PMID 11449277, 14603322, 15930098, 16254602, 16364285, 16424016 and 3 more]; GLI3 [PMID 11449277, 11960000, 15930098, 16061793, 16254602, 16364285].
- SHH changes the state of GLI2 [PMID 11449277, 14603322, 15930098, 16254602, 16364285, 16424016 and 3 more]; PRKCD [PMID 16424016].
- SMO changes the state of GLI1 [PMID 10806483, 11960000, 14611647, 16254602, 16611981, 16885213 and 11 more]; GLI2 [PMID 10806483, 11449277, 14603322, 15930098, 16254602, 16364285 and 15 more]; GLI3 [PMID 10693759, 16061793, 16611981, 16908539, 19996169, 20016067 and 8 more]; GNAI1, GNAI2, GNAI3, GNAO1, GNAZ, GNB1, GNG2 [PMID 16885213]; SUFU [PMID 10806483, 16611981, 16908539, 19996169, 20016067, 20154143 and 7 more].
- STK36 changes the state of GLI1, GLI2, SUFU [PMID 10806483, 16908539].
- XPO1 changes the state of GLI1 [PMID 10559945].
- Each of BTRC, CSNK1D, CSNK1E, CSNK1G1, CSNK1G2, CSNK1G3 controls phosphorylation of GLI2 [PMID 16611981].
- CSNK1A1 controls phosphorylation of GLI2 [PMID 16611981, 17283082].
- Each of FBXW11, KITLG controls phosphorylation of GLI3 [PMID 16705181].
- GSK3B controls phosphorylation of GLI2 [PMID 16611981, 19081070]; GLI3 [PMID 16371461, 16705181, 17102630, 17303409, 19081070, 19147008].
- PRKACA controls phosphorylation of GLI2 [PMID 16611981, 17283082, 19056373, 19081070]; GLI3 [PMID 10693759, 16371461, 16611981, 16705181, 17102630, 17283082 and 8 more].
- SHH controls phosphorylation of MAP2K1 [PMID 1330321, 7731720, 7992057, 8248196, 8503013, 9032297 and 10 more].
- SMO controls phosphorylation of GLI3 [PMID 10693759].
- Each of ARRB2, MAP2K1, PRKCD, RAB23, SHH controls transport of GLI2 [PMID 11449277, 14603322, 15930098, 16254602, 16364285, 16424016 and 3 more].
- Each of IFT172, IFT88, KIF3A controls transport of GLI2 [PMID 11449277, 14603322, 15930098, 16061793, 16229832, 16254602 and 32 more].
- SMO controls transport of GLI2 [PMID 11449277, 14603322, 15930098, 16254602, 16364285, 16424016 and 3 more]; GLI3 [PMID 16061793].
- XPO1 controls transport of GLI1 [PMID 10559945].
- CREBBP controls expression of GLI1 [PMID 10075717].
- GLI1 controls expression of FOXA2 [PMID 15545630]; PTCH1 [PMID 15087129, 16254602, 16885213].
- GLI2 controls expression of FOXA2 [PMID 15545630]; GLI1 [PMID 9636069, 10075717, 11748151, 12361967, 12435627, 14723851 and 6 more]; PTCH1 [PMID 9636069, 11748151, 15087129, 15930098, 16424016].
- GLI3 controls expression of GLI1 [PMID 10075717, 12361967, 12435627, 14723851, 16396903, 17442700 and 2 more].
- MTSS1 controls expression of FOXA2 [PMID 15545630].
- Found in complexes with one another: HDAC1, HDAC2, RBBP4, RBBP7, SAP18, SAP30, SIN3A, SIN3B, SUFU [PMID 9139820, 9150133, 9150134, 9150135, 9150137, 9620804 and 58 more].
- Found in complexes with one another: GLI1, SUFU [PMID 14681455].
- Found in complexes with one another: GLI2, SUFU [PMID 14681455].
- Found in complexes with one another: GLI3, SUFU [PMID 14681455].
- Found in complexes with one another: LGALS3, SUFU.
- Found in complexes with one another: PIAS1, SUFU.
- Found in complexes with one another: GNAI1, GNB1, GNG2 [PMID 7972043, 9238069, 10518015, 15782186, 16099817, 16221676 and 2 more].
- Found in complexes with one another: GNAI2, GNB1, GNG2 [PMID 16172123].
- Found in complexes with one another: GNAI3, GNB1, GNG2.
- Found in complexes with one another: GNAO1, GNB1, GNG2.
- Found in complexes with one another: GNAZ, GNB1, GNG2.
- Found in complexes with one another: GLI2, MTSS1.
- Found in complexes with one another: GLI2, SPOP.
- Found in complexes with one another: CREBBP, GLI3.
- Found in complexes with one another: GLI3, SPOP.
- Found in complexes with one another: GLI1, MTSS1.
- Found in complexes with one another: ARRB2, SMO [PMID 19081070].
- Found in complexes with one another: FBXW11, KITLG.

Genes (48): ARRB2, BTRC, CREBBP, CSNK1A1, CSNK1D, CSNK1E, CSNK1G1, CSNK1G2, CSNK1G3, FBXW11, FOXA2, GLI1, GLI2, GLI3, GNAI1, GNAI2, GNAI3, GNAO1, GNAZ, GNB1, GNG2, GSK3B, HDAC1, HDAC2, IFT172, IFT88, KIF3A, KITLG, LGALS3, MAP2K1, MTSS1, PIAS1, PRKACA, PRKCD, PTCH1, RAB23, RBBP4, RBBP7, SAP18, SAP30, SHH, SIN3A, SIN3B, SMO, SPOP, STK36, SUFU, XPO1
Small molecules (2): GTP; cholesterol